Relations of Homo sapiens RXRB in Comparative Toxicogenomics Database, through Pathway Commons
Pathway Commons computed the links between genes from records about chemicals. Many just mean that two genes share a chemical or a treatment in the cited papers.

RXRB has its state changed by ALDH1A1 [PMID 15958702, 23843199, 27793605]; ALDH1A2 [PMID 10862743, 12547725, 15958702, 16166285, 16368932, 16818722 and 5 more]; ALDH1A3 [PMID 15958702, 16207763, 16836633, 17473173, 17526768, 18831967 and 2 more]; CYP26A1 [PMID 15958702, 18059332, 23843199]; CYP26B1 [PMID 15958702, 23843199, 29379198]; CYP2C9 [PMID 23545481, 23843199]; CYP3A4 [PMID 22186153, 23545481, 23843199]; FLG [PMID 23843199, 24380925]; HCAR2 [PMID 15958702, 16386710, 23843199]; HCAR3 [PMID 15958702, 16386710, 23843199]; HMOX1 [PMID 15958702, 21660147, 23843199]; OGA; PPARG [PMID 15958702, 23843199]; PTGDS [PMID 15958702, 16386710, 23843199]; PTGS1 [PMID 15958702, 16386710, 23843199]; RDH10 [PMID 15958702, 16982809, 23843199]; SDR16C5 [PMID 15958702, 23843199, 27793605]; SLCO1B1 [PMID 11939783, 16534140, 22022402]; SLCO1B3 [PMID 11939783, 16534140]; SULT2A1 [PMID 11939783].
RXRB is affected by 2,4,6-trichlorophenol [PMID 27565853]; 2,4-dichlorophenol [PMID 18207673]; 2-hydroxyphytanic acid; 2-isopropylphenol [PMID 18207673]; 2-tert-Butylphenol [PMID 18207673]; 3,4-Dichlorophenol [PMID 18207673]; 4-hydroxynon-2-enal [PMID 12419474]; 4-hydroxyphenyl retinamide [PMID 16570282]; 4-tert-octylphenol [PMID 18207673]; 5-aza-2'-deoxycytidine [PMID 17908484, 21095227]; 8-Br-cAMP [PMID 22079614]; 9-cis-retinoic acid [PMID 12898515, 15509776, 15731112, 18207673, 22227104]; Arsenic [PMID 25304211]; Butylbenzyl phthalate; CGP 52608 [PMID 28238834]; CH-223191 [PMID 28655636]; DDT [PMID 18207673]; Di-n-decyl phthalate; Di-n-hexyl phthalate; Diisodecyl phthalate; Dimethyl phthalate; N(alpha)-methyl-L-tryptophan [PMID 31054353]; Rosiglitazone; Tetrachlorobisphenol A [PMID 27565853]; all-trans-retinoic acid [PMID 15708448, 16158052, 16392701, 20507312, 36805303].
RXRB is affected by benzo[a]pyrene [PMID 27901495]; bexarotene; bezafibrate; bicalutamide [PMID 11845989]; bis(2-ethylhexyl) phthalate; bisphenol A [PMID 18207673, 27565853]; butanal [PMID 26079696]; capsaicin [PMID 18769453]; diazinon [PMID 22964155]; dibutyl phthalate; diethyl phthalate; diheptyl phthalate; diisononyl phthalate; dipentyl phthalate; dipropyl phthalate; docosahexaenoic acid; enzyme inhibitor [PMID 23301498]; fentin hydroxide; fludioxonil [PMID 20143881]; hexachlorobenzene [PMID 18207673]; hexachlorocyclohexane [PMID 18207673]; leflunomide [PMID 28988120]; lithocholic acid; methoprene; mono(2-ethylhexyl) phthalate.
RXRB is affected by nickel sulfate [PMID 22714537]; ozone [PMID 35430440]; pentanal [PMID 26079696]; phthalic acid; phytanic acid; potassium dichromate [PMID 11678601]; raloxifene hydrochloride [PMID 16497877]; tert-butyl hydroperoxide [PMID 12419474]; testosterone enanthate [PMID 17440010]; urethane [PMID 28818685]; valproic acid [PMID 23179753, 25979313].
RXRB is in a complex with BGLAP; RORA.